Organism: Arabidopsis thaliana
Source: AraCyc PMN 17

Steps:
1. a tetrahydrofolate + n-1 H2O => 5,6,7,8-tetrahydrofolate + n-1 L-glutamate (EC 3.4.19.9)
   enzyme: folate gamma-glutamyl hydrolase, encoded by AT1G78670
   enzyme: gamma-glutamyl hydrolase, encoded by GGH1 (AT1G78660.1)
   follows step 2
2. a folylpolyglutamate(n) + L-glutamate + ATP => a folylpolyglutamate(n) + phosphate + ADP (EC 6.3.2.17)
   enzyme: folylpolyglutamate synthase, encoded by AT3G55630; located in cytosol; evidence: PMID 11752472. Note: The Arabidopsis genome was searched for sequences similar to dihydrofolate synthetase/folylpolyglutamate synthetase (DHFS/FPGS) signatures and four cDNA's were retrieved. The molecular functions of the cDNA's were tested by functional complementing mutant yeasts defect in either DHFS or FPGS activity. Protein extracts from the complemented yeast were used to confirm the specific function of the enzyme in vitro. Three cDNA's encoded for folylpolyglutamate synthetase activity (FPGS) but did not exhibit any dihydrofolate synthetase activity (DHFS). Interestingly, in contrast to any other FPGS analyzed in other organisms, Arabidopsis has a set of FPGS's, which not only have different subcellular locations but are encoded by three different genes. One of them, named AtDFD (At3g55630), encoded for the FPGS located in the cytosol catalyzing the addition of glutamyl residues to the different tetrafolate derivatives. The fact that each compartment of the cell possesses its own, probably transcriptional regulated FPGS supports the view that the unconjugated form of tetrahydrofolate (THF) may represent the transport form of THF which has to be distributed between mitochondria (origin of THF), cytosol and chloroplasts. The FPGS in generating the polyglutamylated isoforms prevent the transport of those different derivatives and process their cell-compartment-dependent biosynthesis [PMID 11752472].
   enzyme: folylpolyglutamate synthase, encoded by AT5G05980; located in chloroplast stroma; evidence: PMID 11752472. Note: The Arabidopsis genome was searched for sequences similar to dihydrofolate synthetase/folylpolyglutamate synthetase (DHFS/FPGS) signatures and four cDNA's were retrieved. The molecular functions of the cDNA's were tested by functional complementing mutant yeasts defect in either DHFS or FPGS activity. Protein extracts from the complemented yeast were used to confirm the specific function of the enzyme in vitro. Three cDNA's encoded for folylpolyglutamate synthetase activity (FPGS) but did not exhibit any dihydrofolate synthetase activity (DHFS). Interestingly, in contrast to any other FPGS analyzed in other organisms, Arabidopsis has a set of FPGS's, which not only have different subcellular locations but are encoded by three different genes. One of them, named AtDFB (At5g05980), encoded for the FPGS located in the stroma of chloroplasts catalyzing the addition of glutamyl residues to the different tetrafolate derivatives. The fact that each compartment of the cell possesses its own, probably transcriptional regulated FPGS supports the view that the unconjugated form of tetrahydrofolate (THF) may represent the transport form of THF which has to be distributed between mitochondria (origin of THF), cytosol and chloroplasts. The FPGS in generating the polyglutamylated isoforms prevent the transport of those different derivatives and process their cell-compartment-dependent biosynthesis [PMID 11752472].

Genes (6): GGH3, GGH1, DFD, DFB, GGH2, DFC

This is the pathway folate polyglutamylation II

Identifier: PWY-2161B-PMN
Pathway class: Folate Biosynthesis
Linked pathways: tetrahydrofolate biosynthesis II
References: PMID 11337394, 11960743, 11310973, 15961386, 11752472, 8912628

Summary:
General background: Folates represent key compounds involved in one-carbon metabolism including the biosynthesis of methionine, purines, thymidylate and panthotenate [PMID 11337394]. In general, tetrahydrofolates have a γ-linked polyglutamyl tail with up to seven residues linked to the first glutamate which are subject to ongoing synthesis and turnover [PMID 11960743]. The polyglutamyl tail has been discussed as critical pre-condition for enzyme activity; whereas in contrast to that most carriers prefer monoglutamates [PMID 11310973] About the pathway: There are two enzymes involved in this pathway, the folylpolyglutamate synthase that catalyzes the conversion of folates to polyglutamates and the γ-glutamyl hydrolase (also referred to as pteroyl-γ-glutamyl hydrolase that catalyzes the opposite reaction. Both folypolylglutamate synthase and γ-glutamyl hydrolase exist in Arabidopsis as small gene families. Three cDNA's encoded for folylpolyglutamate synthetase activity (FPGS) but did not exhibit any dihydrofolate synthetase activity (DHFS). The FPGS in generating the polyglutamylated isoforms prevent the transport of unconjugated tetrahydrofolates and process their cell-compartment-dependent biosynthesis [PMID 11752472]. The γ-glutamyl hydrolase has been shown to exist in Arabidopsis in a small family of genes that are tandemly arranged on chromosome 1. Two out of those three genes encoding for the hydrolase have been recombinant expressed and partially characterized in E. coli. They differ in terms of their cleavage pattern indicating that they may complement each other in hydrolyzing the polyglutamyl tail in vivo [PMID 15961386]. It is also interesting to notice the finding that folate deglutamylation may occur extracellularly in plants although the physiological meaning remains to be determined [PMID 8912628].
